Events in order:
1. Molecular initiating event: Binding, Thiol/seleno-proteins involved in protection against oxidative stress [molecular level]
2. Key event: Increased Pro-inflammatory mediators [tissue level]
3. Key event: Decreased protection against oxidative stress [cellular level]
4. Key event: Increase, Oxidative Stress [molecular level]
5. Key event: Glutamate dyshomeostasis [cellular level]
6. Key event: Neuroinflammation [tissue level]
7. Key event: Tissue resident cell activation [cellular level]
8. Key event: Decrease of neuronal network function [organ level]
9. Key event: Increase, Cell injury/death [cellular level]
10. Adverse outcome: Impairment, Learning and memory [individual level]

Causal links:
- Binding, Thiol/seleno-proteins involved in protection against oxidative stress -> Decreased protection against oxidative stress (adjacent, evidence moderate, quantitative understanding moderate)
- Increased Pro-inflammatory mediators -> Increase, Cell injury/death (adjacent, evidence moderate)
- Decreased protection against oxidative stress -> Increase, Oxidative Stress (adjacent, evidence high, quantitative understanding high)
- Increase, Oxidative Stress -> Glutamate dyshomeostasis (adjacent, evidence low, quantitative understanding low)
- Glutamate dyshomeostasis -> Increase, Cell injury/death (adjacent, evidence high, quantitative understanding moderate)
- Neuroinflammation -> Increase, Cell injury/death (adjacent, evidence moderate)
- Decrease of neuronal network function -> Impairment, Learning and memory (adjacent, evidence high)
- Increase, Cell injury/death -> Neuroinflammation (adjacent, evidence moderate)
- Increase, Cell injury/death -> Tissue resident cell activation (adjacent, evidence moderate)
- Increase, Cell injury/death -> Decrease of neuronal network function (adjacent, evidence moderate)
- Increase, Oxidative Stress -> Increase, Cell injury/death (non-adjacent, evidence high, quantitative understanding high)

Prototypical stressors: Methylmercuric(II) chloride (CAS 115-09-3); Mercuric chloride (CAS 7487-94-7); Acrylamide (CAS 79-06-1)

Taxa (evidence): rat (high), mouse (high), human (moderate)
Life stages: During brain development
Sex: Male, Female

Name: Binding of electrophilic chemicals to SH(thiol)-group of proteins and /or to seleno-proteins involved in protection against oxidative stress during brain development leads to impairment of learning and memory
Adverse outcome pathway 17, AOP-Wiki. Short name: Oxidative stress and Developmental impairment in learning and memory
OECD status: WPHA/WNT Endorsed

Abstract:
This Adverse Outcome Pathway (AOP) describes the linkage between binding to sulfhydryl(SH)-/seleno-proteins involved in protection against oxidative stress and impairment in learning and memory, the Adverse Outcome (AO). Binding to SH-/ seleno-proteins involved in protection against oxidative stress has been defined as the Molecular Initiating Event (MIE). Production, binding and degradation of Reactive Oxygen Radicals (ROS) are tightly regulated, and an imbalance between production and protection may cause oxidative stress, which is common to many toxicity pathways. Oxidative stress may lead to an imbalance in glutamate neurotransmission, which is involved in learning and memory. Oxidative stress may also cause cellular injury and death. During brain development and in particular during the establishment of neuronal connections and networks, such perturbations may lead to functional impairment in learning and memory. Neuroinflammation (Resident cell activation; Increased pro-inflammatory mediators) is triggered early in cell injury cascades and is considered as an exacerbating factor. The weight-of-evidence supporting the relationship between the described key events is based mainly on developmental effects observed after an exposure to the heavy metal, mercury, known for its strong affinity to many SH-/seleno-containing proteins, but in particular to those having anti-oxidant properties, such as glutathione (GSH). The overall assessment of this AOP is considered as strong, based on the biological plausibility, the empirical support and on the essentiality of the Key Events (KEs), which are moderate to strong, since blocking, preventing or attenuating an upstream KE is mitigating the downstream KE. The gap of knowledge is mainly due to limited quantitative evaluations, impeding thus the development of predictive models.

Background:
This AOP was originally started in a workshop report entitled: Adverse Outcome Pathways (AOP) relevant to Neurotoxicity and published in Critical Review in Toxicol: Bal-Price, A., Crofton, K.M., Sachana, M., Shafer, T.J., Behl, M., Forsby, A., Hargreaves, A., Landesmann, B., Lein, P.J., Louisse, J., Monnet-Tschudi, F., Paini, A., Rolaki, A., Schrattenholz, A., Sunol, C., van Thriel, C., Whelan, M., Fritsche, E., 2015. Putative adverse outcome pathways relevant to neurotoxicity. Crit Rev Toxicol 45(1), 83-91.
The process of inflammation is common to many tissues and can be described by several KEs, as proposed in a dedicated workshop (Villeneuve et al., 2018). Brain inflammation called Neuroinflammation can be described by the two common KEs: Tissue resident cell, activation and pro-inflammatory mediators, increased. However, Neuroinflammation is a concept accepted by the regulators and is found in the whole literature describing brain inflammation. Therefore, in accord with the external reviewers, we decided to use the KE Neuroinflammation for building the KERs of this AOP, but we introduced in the list of the KEs the two KEs common to the inflammatory process, as proposed in Villeneuve et al., 2018.

Evidence for chemical initiation (Binding, Thiol/seleno-proteins involved in protection against oxidative stress):
Mercury (Methylmercury, mercury chloride)
The binding of Methylmercury (MeHg) to redox sensitive thiol- or selenol-groups can disrupt the activity of enzymes or the biochemical role of non-enzymatic proteins. The stable or transitory interaction (binding) of MeHg with critical thiol and selenol groups in target enzymes can disrupt the biological function of different types of enzymes, particularly of the antioxidant selenoenzymes thioredoxin reductase (TrxR) and glutathione peroxidase isoforms. The dysregulation of cerebral glutathione (GSH and GSSG) and thioredoxin [Trx or Trx(SH)2] systems by MeHg (Farina et al. 2011; Branco et al. 2017) can impair the fine cellular redox balance via disruption of sensitive cysteinyl- or thiol-containing proteins (Go etal., 2013; Go et al. 2014; Jones 2015).
Figure 1 – Hypothetical Binding of MeHg to different types of target proteins. The binding of MeHg to proteins can cause either a transitory inhibition of the protein fucntion (first line, the yellow protein was reactivated by interacting with LMM-SH or R-SH). The pink protein is an example of protein that after the binding of MeHg suffered a change in the structure in such a way that it cannot be reactivated by LMM-SH or R-SH. The third protein (blue) is an example of protein that was permanently denaturated after MeHg binding and even after the removal of MeHg the activity was not recovered. The same type of interactions can be applied to the selenol-containing proteins (i.e., the selenoproteins).
The affinity of Mercury chloride (Hg2+) for thiol and selenol groups is higher than that of MeHg (compare Table 2 with Table 1). The constants described in Table 1 and 2 indicate that MeHg and Hg2+ behave as strong soft electrophiles, i.e., theyhave much higher affinity for the soft nucleophiles centers of thiol- and selenol-containing molecules (Rabenstein 1978a; Arnold et al. 1986; Sugiura et al., 1976).Furthermore, the rate constant for the reaction of MeHg with thiol/thiolate (R-SH/R-S-) has been estimated to be about 6 x 108 M-1.sec-1, indicating that the reactions of electrophilic forms of Hg (EpHg+ ; here MeHg and Hg2+) with thiolate and selenolate groups are diffusion controlled reactions (Rabenstein and Fairhurst, 1975). The constant indicates that the binding of EpHg+ to thiolate (-S-) or selenolate (-Se-) groups will occurr almost instaneously, when an EpHg+ collides with –S- or -Se- groups.
The studies of Rabenstein and others have also pointed out that the affinity of MeHg for –SeH groups is higher than for –SH groups (Sugira et al. 1976; Arnold et al. 1986). Consequently, –SeH-containing molecules (i.e., selenoproteins) should be the preferential targets for MeHg (Farina et al. 2011). Accordingly, several studies have demonstrate that the selenoenzymes glutathione peroxidase (GPx) and thioredoxin reductase (TrxR) were inhibited after in vitro and in vivo exposure to MeHg or Hg2+ (Carvalho et al., 2008a; 2011, Farina et al., 2009; Franco et al., 2009; Wagner et al., 2010; Branco et al., 2011; 2012; 2014, 2017; Dalla Corte et al., 2013; Meinerz et al., 2017).
As corollary, the occurrence of free MeHg and Hg2+ or bound to other ligands such as carboxylates, amines, chloride or hydroxyl anions in the physiological media of living cells is insignificant or nonexistent (George et al. 2008). The binding of MeHg to abundant low molecular mass thiols or LMM-SH (e.g., cysteine and reduced glutathione-GSH) and high molecular mass thiol-containing proteins or HMM-SH (e.g., albumin, hemoglobin, etc) is critical for the MeHg distribution from non-target to target organs and cells (Farina et al. 2017). The coordination of MeHg with one –S- group of a LMM-SH will determine MeHg distribution to its targets organs, including the brain. The coordination of Hg2+ with two –S- of LMM-SH molecules (particularly, cysteine or Cys) will determine the distribution of Hg2+ to kidney (which is its main target) and to non-classical targets organs, such as the brain (Oliveira et al. 2017). The entrance of Hg2+ into the brain is proportionally small, but recent literature data have indicated the neurotoxicity of very low and environmentally relevant doses of Hg2+ in rodents (Mello-Carpes et al. 2013 ), which confirms data obtained with toxic doses in rodents (Peixoto et al. 2007 ; Franciscato et al. 2009 ; Chehimi et al. 2012).
Table 1 - Affinity constants of methylmercury for important chemical groups found in biomolecules (adapted from aRabestein, 1978a, bRabestein and Bravo, 1987, using different thiol-containing molecules with the arylmercurialpara-mercurybenzenosulfonate, and from cArnold et al. 1986 taking into consideration that the calculated formation constant of –Se-MeHg conjugates was 0.1 to 1.2 order greater than that of –S-MeHg). The values represent the Log of the constants.
Functional Group | Occurrence | Formation constant
Thiol/thiolate (-SH/-S-) | Cysteine, glutathione, proteins | ≈14-18 a,b
Selenol/selenolate (-SeH/Se-) | Selenocysteinyl residues in selenoproteins | ≈ 16-18c
Table 2. Formation constants of Hg2+ with some representative nucleophilic centers from biomolecules.
Functional group | Hg2+
R-S-R | ≈ 6-12
R-SH | ≈ 40-50
R-SeH | ≈ 50-60
The approximate (≈) Log of the constants. The values were adapted from Stricks and Kolthoff 1953; Mousavi 2011 and Liem-Nguyem et al. 2017.
We have to emphasize that what we call of binding to –SH or –SeH groups is, in fact, an exchange reaction of MeHg from MeHg-S conjugates (e.g., MeHg-cysteine or MeHg-Cys and MeHg-glutathione or MeHg-SG. conjugates) to a free thiol/thiolate- or selenol/selenolate-group from non-target or target proteins. Thus, the interaction of MeHg with its target proteins in the brain usually involves the exchange of MeHg from low-molecular mass conjugates (LMM-S-conjugates) to a thiol or selenol group in different types of proteins (Rabenstein 1978b; Rabenstein and Fairhurst, 1975; Reid and Rabenstein et al.; 1982; Rabenstein and Reid, 1984; Arnold et al. 1986; Farina et al. 2011, 2017; Dórea et al. 2013).
Figure 2 – Binding of MeHg (CH3Hg+) to target thiol- (HMM-SH) or selenol-containing proteins (HMM-SeH). Note that, in fact, the binding of MeHg to their high molecular mass target proteins is mediated by exchange reactions of MeHg from low molecular mass thiol (LMM-SH) molecules to HMM-SH (represented by Prot-SH) or HMM-SeH (represented by Prot-SeH). The scheme also demonstrated that MeHg conjugated with one LMM-SH (here represented by either Cys1-SHgCH3 or G1SHgCH3) can exchange with others LMM-SH (here represented by Cys2-SH or G2SH). After one exchange reaction, the conjugated Cys1-SHgCH3 and G1SHgCH3 release the free LMM-SH molecules Cys1-SH or G1SH.
Table 3: References for the inhibition by MeHg and Hg2+ of SH-/seleno-proteins involved in protection against oxidative stress
Protein activity inhibited by MeHg | Exposure | Functional group likely involved in the inhibition | Organism-preparation |
Glutathione peroxidase (total GPx) | in vivo | -SeH | Adult mice | Glasser et al. 2013
Total GPx | in vivo | -SeH | Adult mice | Glasser et al. 2010a
Mitochondrial total GPx | in vivo | -SeH | Adult mice | Franco et al. 2009
Total GPx | in vitro | -SeH | SH-SY5Y cells | Franco et al. 2009
GPx1 and GPx4 | in vivo | -SeH | Adult mice | Zemolin et al. 2012
Total GPx | in vivo | -SeH | Adult male mice | Malagutti et al. 2009
Total GPx | in vitro | -SeH | PC12 cells | Li et al. 2008
Total GPx | in vivo | -SeH | Mice gestational exposure | Stringari et al. 2008
Total GPx | in vivo | -SeH | Adult rats | Cheng et al. 2005
Total GPx | in vitro | -SeH | Fetal Telencepalic cells from rats | Sorg et al. 1998
Total GPx | in vitro | -SeH | Mice neuroblastoma cells | Kromidas et al. 1990
Thioredoxin Reductase (TrxR) | in vivo | -SeH and –SH | Adult mice | Zemolin et al. 2012
TrxR | in vitro | -SeH and –SH | Adult mice | Wagner et al. 2010
TrxR | in vivo | -SeH- and –SH | Adult rats | Dalla Corte et al. 2013
Mitochondrial total Gpx | In vivo | -SeH | Adult rat | Mori et al., 2007
Mitochondrial total Gpx | In vivo | -SeH | Adult Swiss male mice brain | Franco et al., 2009
| | | |
Total brain TrxR | In vivo | -SeH and -SH | Juvenile fish (zebra-seabreams) | Branco et al. 2011 Branco et al. 2012a,b
| | | |
Protein activity inhibited by Hg2+ | exposure | Functional group likely involved in the inhibition | organism-preparation |
Total brain TrxR | In vivo | -SeH and -SH | Juvenile fish (zebra-seabreams) | Branco et al. 2012a,b
Acrylamide
Acrylamide is an a,β-unsaturated (conjugated) reactive molecule, which can react with thiol (-SH) and amino (-NH2) groups in proteins (LoPachin, 2004; LoPachin et al. 2007; 2009; 2011; Friedman, 2003; Bent et al. 2016; Martyniuk et al.2011; LoPachin and Gavin, 2014 ). However, the rate constant for the reaction between acrylamide with thiol/thiolate groups is much lower than that for MeHg. The rate of reaction of this compound with HMM-SH and LMM-SH is slow but can occur under physiological conditions (Tong et al. 2004; LoPachin, 2004). The inhibition of brain enzymes by acrylamide have been studied and the inhibition caused by acrylamide in some HMM-SH can be reversible (Howland et al. 1980). Despite of this, we can infer that some targets of MeHg and acrylamide can overlap, in particular GSH,where the rate constant for MeHg and acrylamide are ≈6.0 x 108 M-1.sec-1 and ≈0.15-2.1 x 10-2 M-1.sec-1, respectively (Yousef and Demerdash, 2006; Lapadula et al. 1989; Kopańska et al. 2015). Acrylamide can also be metabolized to an epoxide intermediate (glycidamide), which can also form adducts with cysteinyl residues in HMM-SH target proteins (Bergmark et al. 1991).

Regulatory relevance (Impairment, Learning and memory):
A prime example of impairments in learning and memory as the adverse outcome for regulatory action is developmental lead exposure and IQ function in children (Bellinger, 2012). Most methods are well established in the published literature and many have been engaged to evaluate the effects of developmental thyroid disruption. The US EPA and OECD Developmental Neurotoxicity (DNT) Guidelines (OCSPP 870.6300 or OECD TG 426) as well as OECD TG 443 (OECD, 2018) both require testing of learning and memory (USEPA, 1998; OECD, 2007) advising to use the following tests passive avoidance, delayed-matching-to-position for the adult rat and for the infant rat, olfactory conditioning, Morris water maze, Biel or Cincinnati maze, radial arm maze, T-maze, and acquisition and retention of schedule-controlled behavior. These DNT Guidelines have been deemed valid to identify developmental neurotoxicity and adverse neurodevelopmental outcomes (Makris et al., 2009).
Also, in the frame of the OECD GD 43 (2008) on reproductive toxicity, learning and memory testing may have potential to be applied in the context of developmental neurotoxicity studies. However, many of the learning and memory tasks used in guideline studies may not readily detect subtle impairments in cognitive function associated with modest degrees of developmental thyroid disruption (Gilbert et al., 2012).

Overall assessment:
Experimental and epidemiological evidences indicate that compared to the adult central nervous system (CNS), the developing CNS is generally more susceptible to toxicant exposure (Costa et al., 2004; Grandjean and Landrigan, 2006). Pre-natal and post-natal exposure may have long-term consequences, i.e. not detected immediately at the end of the exposure period. Such effects on visuospatial memory for example have been described on child development in communities with chronic low level mercury exposure (Castoldi et al., 2008a; Debes et al., 2006; Grandjean et al., 2014; Lam et al., 2013).
The aim of this AOP is to capture the KEs and the KERs that occur after binding to thiol- and selenol groups of proteins involved in protection against oxidative stress, the MIE, and impairment in learning and memory, the AO, which is a neurotoxicity marker belonging to the OECD regulatory tool box. The chemical initiators used for the empirical support are methylmercury and mercury chloride, and acrylamide. Data are most extensive for mercury as stressor during development; data for acrylamide are much more limited and restricted to some KEs. Chronic, low-dose prenatal MeHg exposure from maternal consumption of fish has been associated with endpoints of neurotoxicity in children, including poor performance on neurobehavioral tests, particularly on tests of attention, fine-motor function, language, visual-spatial abilities (e.g., drawing), and verbal memory (NRC, 2000). However, it is important to note that some uncertainties remain about the effects of low dose of mercury during brain development (Grandjean et al., 1999). Epidemiological studies in Seychelles on prenatal exposure through fish consumption did not evidenced adverse effects on memory when analyses were performed at 22 and 24 years (Van Wyngaarden et al., 2017), whereas similar experiments made in the Faroe Islands revealed dysfunctions in language, attention and memory at 7 years (Grandjean et al., 1997). And a clear association was observed between mercury cord blood level and memory deficit (Grandjean et al., 1997; Debes et al., 2006). Castoldi and coworkers (2008) proposed that modulating factors, such as diet, nutrition, gender, pattern of exposure and co-exposure could explain the discrepancies of these epidemiological studies. Nevertheless, there are experimental evidences showing that the neurocognitive domain, in particular dentate gyrus, hippocampus and cortex are susceptible to the neurotoxicity of mercury in the developing brain (Sokolowski et al., 2011, 2013; Ceccatelli et al., 2013); therefore, we focus on impairment in learning and memory as the AO. Some –SH- or –SeH-containing proteins involved in protection against oxidative stress have been demonstrated to be inhibited by MeHg either in vitro or in vivo, but a causal relationship has not been established between these inhibitory effects and the final pathological events (Oliveira, 2017). However, the analysis of the essentiality of the KEs and of the weight of evidence for the KERs supports a plausible mechanistic link between the MIE and the AO.

Domain of applicability:
This AOP is mainly focused on the developmental period, although it cannot be excluded that long-term exposure in adult may trigger a similar cascade of KEs leading also to impairment in learning and memory, as observed in neurodegenerative diseases such as Alzheimer's disease (Mutter et al., 2004). While no specific sex differences have been analyzed/described for most KEs, Curtis and coworkers (2010) observed a higher level of TNF-a in hippocampus of male prairie wolf than in female, both treated for 10 weeks with inorganic mercury, in the form of HgCl2; whereas Zhang and coworkers (2013) found a higher neuroinflammatory response associated with altered social behavior in female mice offspring than in male, following gestational exposure to HgCl2. However, after developmental methylmercury exposure, long-lasting behavioral alterations were more prominent in males (Ceccatelli et al., 2013; Castoldi et al., 2008b). These discrepancies may be due to sex differences in kinetics or susceptibility (Vahter et al., 2006).

Essentiality of the key events:
KE | Defining Question | High (Strong) | Moderate | Low (Weak)
Are downstream KEs and/or the AO prevented if an upstream KE is blocked? | Direct evidence from specifically designed experimental studies illustrating essentiality for at least one of the important KEs (e.g. stop/reversibility studies, antagonism, KO models, etc.) | Indirect evidence that sufficient modification of an expected modulating factor attenuates or augments a KE leading to increase in KE down or AO | No or contradictory experimental evidence on the essentiality of any of the KEs
KE1 Decreased protection against oxidative stress | HIGH | RATIONALE: The fact that a decrease in anti-oxidant properties causes oxidative stress is well accepted. In addition, experimental evidences of knocking out proteins involved in protection against oxidative stress incresed the susceptibilty to oxidative stress.
KE2 Oxidative stress | HIGH | RATIONALE: The deleterious consequences of oxidative stress are well accepted in various animal models. Oxygen radical scavengers, such as glutathione, catalase, selenium and cysteine can block the deleterious effects of oxidative stress.
KE3 Glutamate dyshomeostasis | HIGH | RATIONALE: Glutamate is the main excitatory transmitter, and is involved in memory processes, it is well accepted that perturbation of glutamate homeostasis has deleterious functional consequences. Disruption of glutamate signaling is thought to play a role, at least in part, in the etiology underlying several neurodevelopmental disorders, including memory dysfunction.
KE4 Cell Injury/death, increased | HIGH | RATIONALE: Cell injury/death is a highly converging node in AOPs. Decrease in synaptic connectivity or cell loss will in turn induce perturbations in the establishment of neuronal connections and trigger inflammatory responses, which through a feedback loop can exacerbate this KE. Therefore, prevention of cell injury/death by anti-oxidant or by inhibitors of NMDA receptors prevents the downstream KEs.
KE5 Neuroinflammation KE5' Tissue resident cell activation KE5'' Pro-inflammatory mediators, increased | MODERATE | RATIONALE: It is widely accepted in different experimental animal models that the use of minocycline, an antibiotic, which blocks microglial reactivity has protective effects, as have other interferences with any inflammatory mediators. However, we rate the essentiality of this KE as moderate given the complexity of the neuroinflammatory response, having either protective/reparative or aggravating consequences,
KE6 Decreased network formation and function | HIGH | RATIONALE: Glutamate neurotransmission is an important mechanism underlying memory function (for review: Featherstone, 2010). During brain development, glutamate has also trophic effects, by stimulating BDNF production or through the activation of the different glutamate receptors. The trophic effect of glutamate receptor activation is developmental stage-dependent and may play an important role in determining the selective survival of neurons that made proper connections (Balazs, 2006).
AO Impairment of learning and memory | HIGH | RATIONALE: Impairment in learning and memory is a converging KE in several AOPs related to brain development. Regarding this AOP and its chemical initiators, it was shown that the neurocognitive domain, in particular dentate gyrus, hippocampus and cortex are susceptible to the neurotoxicity of mercury in the developing brain (Sokolowski et al., 2011, 2013; Ceccatelli et al., 2013). Chronic, low-dose prenatal MeHg exposure from maternal consumption of fish has been associated with endpoints of neurotoxicity in children, including poor performance on neurobehavioral tests, particularly on tests of attention, fine-motor function, language, visual-spatial abilities (e.g., drawing), and verbal memory (NRC, 2000). Prenatal MeHg exposure is associated with childhood memory and learning deficits, particularly visual memory performance in school-aged children (Orenstein, 2014).

Weight of evidence:
Dose-response and temporal concordance of KEs
There is no study where all KEs are measured simultaneously after exposure to several doses, impeding a dose-response and concordance analysis. In one single study (in blue in the table), three downstream KEs were measured following pre-natal exposure to methylmercury. Comparisons of all animal studies show that doses used are ranging from 0.5 - 5 mg/kg; but dose-response was seldom performed. In these studies, the time (pre-natal, post-natal, lactation,...) and duration of exposure are quite diverse and no analysis of brain mercury content was made, so it is not possible to compare doses between studies. Therefore, based on the present data, it is impossible to define whether KEs up occur at lower doses and earlier time points than KEs down.
For in vitro studies, KEs up are often measured after acute exposure to high concentrations.
The following table summarizes concentrations/doses, time, and duration of exposure for the various test systems and KEs.
KEs | In vivo | In vitro
MIE Binding to SH-/seleno-proteins | | Binding of Hg to thiol groups and to various selenium-containing proteins: Glutathione, thioredoxin reductase, thioredoxin, glutaredoxin, glutathione reductase was measured using purified proteins (Carvahlo et al., 2008, 2011; Wiederhold et al., 2010; Sugiura et al., 1978; Arnold et al., 1986; Han et al., 2001; Qiao et al., 2017)
KE1 Decreased protection against oxidative stress | Cytoplasmic and nuclear TrxR and Cytoplasmic Gpx were reduced in cerebral and cerebellar cortex of 22 days-old offspring (Ruszkiewicz, 2016) Male C57BL/6NJcl mice exposed to methylmercury (1.5 mg/kg/day for 6-weeks) (Fujimura, 2017) Adult male Sprague-Dawley rats exposed to methylmercury (1 mg/kg orally for 6 months) (Joshi, 2014) Zebra fish brain exposed to Hg2+, MeHg 1.8 molar (measured in brain tissue), for 28 days (Branco, 2012) Prenatal and postnatal exposure of mice to 40 ppm of HgCl2 decreased the activity of catalase, thioredoxin reductase, Gpx, superoxide dismutase (Malqui et al., 2017) | Mouse primary cortical cultures exposed to 5 mM of methylmercury for 24h (Rush, 2012) MeHg inhibits ex vivo rat thioredoxin reductase; IC50 0.158 μM (cerebral) (Wagner et al., 2010) Human neuroblastoma cells (SH-SY5Y)exposed to 1 µM of methylmercury for 6 or 24 h (Branco, 2017; Franco, 2009)
KE2 Oxidative stress | Male C57BL/6NJcl mice exposed to methylmercury (1.5 mg/kg/day for 6-weeks) (Fujimura, 2017) Adult male Sprague-Dawley rats exposed to methylmercury (1 mg/kg orally for 6 months) (Joshi, 2014) Adult male Sprague-Dawley rats exposed to methylmercury (1 mg/kg orally for 6 months) (Joshi, 2014) Zebra fish brain exposed to Hg2+, MeHg 1.8 molar (measured in brain tissue), for 28 days (Branco, 2012) Prenatal and postnatal exposure of mice to 40 ppm of HgCl2 caused oxidative stress evaluated by increased lipid peroxidation (Malqui et al., 2017) | Mouse primary cortical cultures exposed to 5 mM of methylmercury for 24h (Rush, 2012) Methylmercury (2-10 µM) in synaptic vesicles isolated from rat brain (with LD50 at 50 µM) (Porciuncula et al., 2003) Human neuroblastoma cells (SH-SY5Y)exposed to 1 µM of methylmercury for 6-24 h (Franco, 2009)
KE3 Glutamate dyshomeostasis | Rat Young (3-4 weeks) dosed with acrylamide by gavage (5, 15, 30 mg/kg, 5 applications per week during 4 weeks) (Tian, 2018) Microdialysis probe in adult Wistar rats showed that acute exposure to methylmercury (10, 100 mM) induced an increase release of extracellular glutamate (9.8 fold at 10 mM and 2.4 fold at 100 mM). This extracellular glutamate level remained elevated at least 90 min (Juarez et al., 2002) | Mouse astrocytes, neurons in mono- or co-cultures exposed to methylmercury 1-50 µM for 24h (Morken, 2005) Methylmercury (2-10 µM) in synaptic vesicles isolated from rat brain (with LD50 at 50 µM) (Porciuncula et al., 2003
KE4 Cell Injury/death, increased | Rat, perinatal exposure to methylmercury (GD7-PD21, i.e. 35 days) 0.5 mg/kg bw/day in drinking water (Roda et al., 2008) Rat Young (3-4 weeks) exposed to acrylamide by gavage (5, 15, 30 mg/kg, 5 applications per week during 4 weeks) (Tian, 2018) Pregnant rat exposed to methylmercury (1.5 mg/kg orally) from GD5 till parturition (Jacob, 2017) | Mouse astrocytes, neurons in mono- or co-cultures exposed to methylmercury 1-50 µM for 24h (Morken, 2005)
KE5 Neuroinflammation KE5' Tissue resident cell activation KE5'' Pro-inflammatory mediators, increased | Rat, perinatal exposure to methylmercury (GD7-PD21, i.e. 35 days) 0.5 mg/kg bw/day in drinking water (Roda et al., 2008) Monkeys, 6,12,18 months oral exposure 50 mg/kg bw (Charleston et al., 1996) | 3D rat brain cell cultures 10 day treatmentHgCl2 10-9-10-6M MeHgCl 10-9-3x10-7M (Monnet-Tschudi et al., 1996; Eskes et al., 2002)
KE6 Decreased network formation and function | Mice dosed during postnatal week 1-3 with subcutaneous 2-5 mg mercury chloride/kg/once per week (Eddins et al., 2008) Pregnant rat dosed on GD 15 with 8 mg/kg of methylmercury by gavage. Offsprings were tested at day 16, 21 and 60. (Cagiano et al., 1990) Pregnant rat exposed to methylmercury (1.5 mg/kg orally) from GD5 till parturition (Jacob, 2017) |
AO Impairment of learning and memory | Mice dosed during postnatal week 1-3 with subcutaneous 2-5 mg mercury chloride/kg/once per week (Eddins et al., 2008) Pregnant rat dosed on GD 15 with 8 mg/kg of methylmercury by gavage. Offsprings were tested at day 16, 21 and 60 (Cagiano et al., 1990) Pregnant rat exposed to methylmercury (1.5 mg/kg orally) from GD5 till parturition (Jacob, 2017) Pregnant mice received 0.5 mg methylmercury/kg/day in drinking water from gestational day 7 until day 7 after delivery. Offspring behavior was monitored at 5-15 and 26-36 weeks of age (Onishchenko et al., 2007) Balb mice exposed to methylmercury in diet (low dose: 1.5 mg/kg; high dose: 4.5 mg/kg) during 11 weeks (6 weeks prior mating, 3 weeks during gestation and 2 weeks post-partum). Offsprings tested at PD 15 showed an accumulation of Hg in brain (0.08 mg/kg for low dose and 0.25 mg/kg for the high dose) (Glover et al., 2009) Prenatal and postnatal exposure of mice to 40 ppm of HgCl2 caused impairment of memory (object recognition, Y maze) Malqui et al., 2017) | Maternal peripartum hair mercury level was measured to assess prenatal mercury exposure. The concentrations of mercury was found in the range of 0.3-5.1 µg/g, similar to fish-eating population in US. Statistical analyses revealed that each ug/g increase in hair Hg was associated with a decrement in visual memory, learning and verbal memory (Orenstein et al., 2014) Epidemiological studies in the Faroe Islands revealed that mercury exposure through fish consumption (maternal hair conc. 10 ug/g) dysfunctions in memory, language and attention at age 7 (Grandjean et al., 1997; Debes et al., 2006)
Biological Plausibility and Empirical Support of the KERs
KERs | Defining Question Is there a mechanistic (i.e. structural or functional) relationship between KEup and KEdown consistent with established biological knowledge? | High (Strong) Extensive understanding of the KER based on extensive previous documentation and broad acceptance | Moderate The KER is plausible based on analogy to accept biological relationship but scientific understanding is not completely established | Low (Weak) There is empirical support for a statistical association between KEs but the structural or functional relationship between them is not understood
MIE to KE Decrease protection against oxidative stress | MODERATE | RATIONALE: Thiol- and selenol containing proteins, which mainly belong to the anti-oxidant protections, have a high affinity for binding soft metals such as mercury (Farina, 2011). Binding to these thiol/sulfhydryl/SH/SeH groups results in structural modifications affecting the catalytic capacity, and thereby reducing the capacity to neutralize ROS. However, binding to other SH/SeH groups of other proteins not involved in protection against oxidative stress can occur and trigger other neurotoxicity pathways. Alternatively, binding to SH groups of electrophilic compounds may also induce cyto-protective reactions (e.g. via Nrf2).